# Dihydropyridine calcium channel blocker
KEGG drug group DG01928

[Class]
Cardiovascular agent
DG03231  Antihypertensive

[Members]
Amlodipine
D07450  Amlodipine (USP/INN)
D00615  Amlodipine besylate (USP); Amlodipine besilate (JP18)  <JP/US>
D02914  Amlodipine maleate (USAN)
D11881  Amlodipine benzoate  <US>
D00319  Felodipine (JP18/USP/INN)  <JP/US>
D00349  Isradipine (USP/INN)  <US>
Nicardipine
D08270  Nicardipine (INN)
D00617  Nicardipine hydrochloride (JP18/USAN)  <JP/US>
D00437  Nifedipine (JP18/USP/INN)  <JP/US>
D00438  Nimodipine (USP/INN)  <US>
D00618  Nisoldipine (JAN/USAN/INN)  <US>
D00629  Nitrendipine (JP18/USAN/INN)  <JP>
D04657  Lacidipine (USAN/INN)
D01908  Nilvadipine (JP18/USAN/INN)  <JP>
Manidipine
D08155  Manidipine (INN)
D01553  Manidipine hydrochloride (JP18)  <JP>
Barnidipine
D07494  Barnidipine (INN)
D01104  Barnidipine hydrochloride (JAN)  <JP>
Lercanidipine
D08111  Lercanidipine (INN)
D01849  Lercanidipine hydrochloride (JAN/USAN)
D01173  Cilnidipine (JP18/INN)  <JP>
Benidipine
D07509  Benidipine (INN)
D02045  Benidipine hydrochloride (JP18)  <JP>
D08892  Clevidipine (USAN/INN)  <US>
D08941  Levamlodipine malate (USAN)
Efonidipine
D07886  Efonidipine (INN)
D01604  Efonidipine hydrochloride ethanolate (JAN)  <JP>
D01145  Azelnidipine (JP18/INN)  <JP>
D01151  Lemildipine (JAN/INN)
D01562  Aranidipine (JAN/INN)
D01933  Vatanidipine hydrochloride (JAN)
D03655  Darodipine (USAN/INN)
D04193  Flordipine (USAN/INN)
D06060  Teludipine hydrochloride (USAN)
D09789  Kirenidipine hydrochloride (JAN)

[Comment]
ATC code: C08CA
